Cast: innate immunity interactions
Curated in InnateDB. Organism: Mus musculus.

Stat4 interacts with Cast (transcriptional regulation; Cast dna). chromatin immunoprecipitation array, CD4-positive helper T cell, PMID 19710469